MNXR185897: reaction in the MetaNetX namespace

Reaction: 71-dihydroxychlorophyllide a (MNXM1100562) = chlorophyllide b (MNXM1108545) + H2O (WATER)
Not balanced or not checked.
Compounds:
- 71-dihydroxychlorophyllide a (MNXM1100562; seedM:cpd32864), C35H34MgN4O7, charge -1, SMILES C=CC1=C2C=C3C(C(O)O)=C(CC)C4=CC5=C(C)C6=C7C(=C8[C@@H](CCC(=O)[O-])[C@H](C)C9=CC(=C1C)N2[Mg](N57)(N98)~N43)[C@@H](C(=O)OC)C6=O
- chlorophyllide b (MNXM1108545; chebi:38209), C35H32MgN4O6, charge 0, SMILES C=CC1=C2/C=C3\N=C(/C=C4/C(C)=C5C(=O)[C@H](C(=O)OC)C6=C5N4[Mg]N2C(=C1C)/C=C1\N=C6[C@@H](CCC(=O)O)[C@@H]1C)C(CC)=C3C=O
- H2O (WATER; mnx:WATER), H2O, charge 0, SMILES [H]O[H]

The same reaction in each source database:
- ModelSEED rxn44721: H+ + 71-dihydroxychlorophyllide a = H2O + Chlorophyllide b
